Subunit: RORC
Organism: Homo sapiens

Complexes listed under this subunit:
1. RORC x2 [PDB; PDB:5ntq, PDB:5k74, PDB:5iz0, PDB:7xqe, PDB:6nwt, PDB:9n9l, PDB:5apk, PDB:8fb1]